MNXR176971: RXN-7630.c

Reaction: 4-coumaroyl-3',4'-dihydroxyphenyllactate + NADP(+) + H2O = H(+) + O2 + NADPH + 4-coumaroyl-4'-hydroxyphenyllactate
Mass and charge balanced.
Compounds:
- 4-coumaroyl-3',4'-dihydroxyphenyllactate (MNXM10183; metacycM:CPD-6978), C18H15O7, charge -1, SMILES O=C(/C=C/C1=CC=C(O)C=C1)O[C@H](CC1=CC(O)=C(O)C=C1)C(=O)[O-]
- NADP(+) (MNXM5; chebi:58349), C21H25N7O17P3, charge -3, SMILES NC(=O)C1=CC=C[N+]([C@@H]2O[C@H](COP(=O)([O-])OP(=O)([O-])OC[C@H]3O[C@@H](N4C=NC5=C4N=CN=C5N)[C@H](OP(=O)([O-])[O-])[C@@H]3O)[C@@H](O)[C@H]2O)=C1
- H2O (WATER; mnx:WATER), H2O, charge 0, SMILES [H]O[H]
- H(+) (MNXM1; mnx:PROTON), H, charge 1, SMILES [H+]
- O2 (MNXM735438; chebi:15379), O2, charge 0, SMILES O=O
- NADPH (MNXM738702; chebi:57783), C21H26N7O17P3, charge -4, SMILES NC(=O)C1=CN([C@@H]2O[C@H](COP(=O)([O-])OP(=O)([O-])OC[C@H]3O[C@@H](N4C=NC5=C4N=CN=C5N)[C@H](OP(=O)([O-])[O-])[C@@H]3O)[C@@H](O)[C@H]2O)C=CC1
- 4-coumaroyl-4'-hydroxyphenyllactate (MNXM8142; metacycM:CPD-6976), C18H15O6, charge -1, SMILES O=C(/C=C/C1=CC=C(O)C=C1)O[C@H](CC1=CC=C(O)C=C1)C(=O)[O-]

The same reaction in each source database:
- ModelSEED rxn24339 (RXN-7630.c): NADPH + O2 + H+ + 4-coumaroyl-4'-hydroxyphenyllactate = H2O + NADP + 4-coumaroyl-3',4'-dihydroxyphenyllactate
